# TFDP3 (transcription factor Dp family member 3)

Organism: Homo sapiens
Source: TRRUST v2
Content: regulatory links found by sentence-based text mining and checked by hand

Activated targets (1):
- MAP1LC3B (microtubule associated protein 1 light chain 3 beta): PMID 22482402

Targets, direction not stated (1):
- E2F1 (E2F transcription factor 1): PMID 23212661
